Possible Homo sapiens genes, matched automatically to the figure's text: NODAL, SHH, SIX1, TFAP2A, PAX6, PITX1, SIX6, DLX5, FOXG1, PITX3, KRT8, FSHB, KRT14, CRYAB
Possible Mus musculus genes, matched automatically to the figure's text: Nodal, Shh, Six1, Tfap2a, Pax6, Pitx1, Six6, Dlx5, Foxg1, Pitx3, Krt8, Fshb, Krt14, Cryab

Caption: A summary model of the generation of anterior placodes from hPSCs using the dSMADi-based procedures. The diagram illustrates multiple cell fate decisions of the pluripotent stem cells, including those following Noggin- and SB431542-mediated phase of inhibition and TGF-β, Activin, and Nodal signaling inhibition []. Formation of anterior pre-placodal cell fate commitment can be subsequently induced through BMP activation. In contrast, epidermal precursors can be generated through surface ectoderm induction mediated by FGF inhibition. The anterior pre-placodal cells can generate anterior pituitary placodal cells through activation of SHH signaling to produce gonadotrops at day 30 of the cultures []. Note that these cells treated subsequently by FGF8, BMP2, and both factors together generate hormone-producing cells analyzed at day 60 []. The olfactory placodal cell fate pathway analysis was limited to identification of a few cell markers, SIX1, DLX5, and FOXG1, and is marked (?) accordingly. Addition of BMP4 between days 7 and 11 increased the expression of lens lineage-specific transcription factors PAX6 and PITX3. Lens placodal cells were enriched through inhibition of FGF signaling by SU5402 at day 7, followed by analyses of lens placode markers PAX6, SIX3, and PITX3 and subsequent formation of αB-crystallin-expressing cells analyzed at day 57 [].
Paper: Generation of Lens Progenitor Cells and Lentoid Bodies from Pluripotent Stem Cells: Novel Tools for Human Lens Development and Ocular Disease Etiology. Aleš Cvekl, et al. Cells. 2022 Nov;11(21):3516. PMC9658148, F3
Pathway figure: Generation of Lens Progenitor Cells and Lentoid Bodies from Pluripotent Stem Cells: Novel Tools for Human Lens Development and Ocular Disease Etiology
